Curated chemical-gene interactions, Comparative Toxicogenomics Database (part 1 of 2)
Organism: Rattus norvegicus

The compound results in decreased expression of mRNA:
- Mir100, Mir101a, Mir101-2, Mir107, Mir10a, Mir10b, Mir126b, Mir130a, Mir133a1, Mir133b, Mir142, Mir143, Mir144, Mir145, Mir148b, Mir151, Mir152, Mir16-2, Mir181a-1, Mir181c, Mir181d, Mir185, Mir186, Mir193, Mir195, Mir200a, Mir200b, Mir200c, Mir203, Mir204, Mir210, Mir221, Mir222, Mir23a, Mir23b, Mir24-2, Mir26a1, Mir26b, Mir27a, Mir27b, Mir28, Mir29a, Mir29c, Mir3085, Mir30a, Mir30b, Mir30c2, Mir30d, Mir30e, Mir31, Mir320a, Mir322, Mir326, Mir33, Mir330, Mir331, Mir338, Mir342, Mir345, Mir347, Mir34b, Mir34c, Mir352, Mir3573, Mir361, Mir365b, Mir374b, Mir375, Mir378, Mir423, Mir429, Mir450a1, Mir451a, Mir466b-1, Mir494, Mir497, Mir503, Mir542, Mir6215, Mir6216, Mir672, Mir872, Mir98, Mir99a, Mir99b, Mirlet7b, Mirlet7d, Mirlet7e, Mirlet7i, Snora58 (PMID 25933445)
- Adra1b, Avpr1a, Cckar, Chrnb2, Cnr1, Csf3, Fshr, Gabra4, Gabrb2, Gabrg2, Gabrr1, Gria2, Grik3, Grpr, Htr1f, Htr5a, Htr5b, Nmbr, Nr3c1, Nr3c2, Sstr1, Sstr2, Sstr3, Tacr2, Thrb, Tshr (PMID 15808516)
- Abca3, Cdh1, Mir34a, Sftpc, Vim (PMID 34425168)
- Aqp1, Sftpa1, Sftpb (PMID 15782499)
- Nfe2l2, Smad7 (PMID 26093215)
- Ace2 (PMID 20581171)
- Bcl2 (PMID 24822179)
- Hgf (PMID 16115399)

The compound results in increased expression of protein:
- Ahsg, Alb, Anp32e, Anxa5, Atp5if1, Basp1, Cald1, Calr, Calu, Carhsp1, Cast, Cfl1, Ckb, Csrp1, Dbi, Des, Dld, Eif5a, Fhl1, Fn1, Fubp1, Gc, Hnrnpa2b1, Hnrnpa3, Hpx, Hspa5, Hspe1, Jpt1, Khsrp, Lap3, Lasp1, Lmna, Myl12b, Myl6, Nherf1, Nme2, Npm1, Nucb2, Ostf1, P4hb, Pabpc1, Pdlim1, Pdlim5, Pdxk, Ppia, Psme1, Ptbp1, Ptms, Pzp2, Rab1b, Ralb, Rap1b, Rpl12, Rpl13, Rpl4, Rpl5, RPS3A1, S100a11, S100a4, S100a8, Scp2, Scpep1, Sftpa1, Stmn1, Tagln, Tagln2, Tf, Tpm1, Tpm3, Tpm4, UQCRHL, Vim (PMID 25933445)
- Bax, Bcl2, Casp3, F2rl1, Mmp2, Mmp9, Serpinh1 (PMID 23656969)
- Atf4, Casp9, Col1a2, Ddit3 (PMID 37163307)
- Il1b, Il6, Tnf (PMID 17035056)
- Birc2, Tnfrsf1b (PMID 15371238)
- Col1a1, Nos2 (PMID 17434272)
- Epx, Mpo (PMID 26093215)
- Fgf2, Hmgb1 (PMID 25582705)
- Acta2 (PMID 21381050)
- AGTR1 (PMID 20581171)
- Ccl2 (PMID 35112775)
- Nfe2l2 (PMID 23523906)
- Rela (PMID 22982510)
- Sftpd (PMID 11880309)
- Tgfb1 (PMID 16115399)

The compound results in decreased expression of protein:
- Actn1, Actn4, Aldh1a1, Anxa2, Anxa3, Anxa4, Anxa6, Atp5f1b, Ca1, Ca2, Calml3, Cav1, Cavin2, Ces1e, Clic4, Clic5, Cltc, Col1a1, Col1a2, Col3a1, Col5a1, Dpep1, Ech1, Ehd1, Ehd2, Ezr, Gda, Gpi, Gsn, Gstm1, Hadha, Hist1h2bg, Hspb1, Idh2, Krt19, Ldhal1, Lyz2, Macroh2a1, Marcks, Mdh2, Mif, Msn, Myh11, Myh6, Myl4, Myo1c, Nherf2, Pnp, Podxl, Prdx2, Prdx6, Prelp, Psme2, Scgb1a1, Sec14l3, Selenbp1, Slc25a4, Slc25a5, Sod1, Sparcl1, Sptan1, Taldo1, Tgfb1i1, Tppp3, Tuba1c, Tubb2a, Tubb4b, Uqcrc1, Vcl, Ywhab (PMID 25933445)
- Abca3, Acta2, Cdh1, Sftpc (PMID 34425168)
- Hmox1, Keap1, Nfe2l2 (PMID 26768587)
- Ccl3, Ifng (PMID 33516805)
- Ace (PMID 20581171)
- Ager (PMID 25582705)
- Hgf (PMID 16115399)
- Traf2 (PMID 15371238)

The compound affects the expression of mRNA:
- Mir106b, Mir1249, Mir125a, Mir140, Mir141, Mir146a, Mir150, Mir15b, Mir17, Mir182, Mir183, Mir188, Mir199a2, Mir19a, Mir20a, Mir20b, Mir211, Mir212, Mir214, Mir22, Mir223, Mir25, Mir296, Mir2985, Mir301a, Mir324, Mir328, Mir34a, Mir3584, Mir362, Mir409, Mir425, Mir449a, Mir483, Mir500, Mir532, Mir6328, Mir652, Mir674, Mir702, Mir93, Mir96, Scarna15 (PMID 25933445)
- Mir222 (PMID 34425168)

The compound results in increased expression of mRNA:
- Bax, CXCL8, Edn1, Hmox1, Il1b, Il6, Muc5ac, Nfkb1, Smad3, Tnf, Vegfa (PMID 26093215)
- Mir1224, Mir142, Mir146b, Mir18a, Mir1949, Mir21, Mir290, Mir32, Mir340, Mir3473, Mir511 (PMID 25933445)
- Clcn5, Slc12a1, Slc1a2, Slc6a12, Sv2b (PMID 15808516)
- Col1a1, Nos2, Tgfb1 (PMID 17434272)
- Acta2 (PMID 34425168)
- Casp3 (PMID 24822179)
- F2rl1 (PMID 23656969)
- Sftpd (PMID 11880309)

The compound affects the expression of protein:
- Crip2, Gpx1, H1f0, H1f4, Hbb-b1, Hbb-b2, Rpl6, S100a6 (PMID 25933445)
- Vim (PMID 34425168)

The compound results in decreased activity of protein:
- Cat, Gsr, Nqo1, Sod2 (PMID 26768587)
- Sod1 (PMID 30106319)

The compound results in increased secretion of protein:
- Il6, Tnf (PMID 34758440)

The compound affects the localization of protein:
- Cycs (PMID 15371238)

The compound results in increased activity of protein:
- Mpo (PMID 17035056)

The compound results in increased cleavage of protein:
- Parp1 (PMID 15371238)

Interactions in context:
- angiotensin I (1-7) inhibits the reaction [the compound results in decreased expression of ACE protein] (PMID 20581171)
- angiotensin I (1-7) inhibits the reaction [the compound results in decreased expression of ACE2 mRNA] (PMID 20581171)
- allyl sulfide inhibits the reaction [the compound results in increased expression of ACTA2 protein] (PMID 23656969)
- andrographolide inhibits the reaction [the compound results in increased expression of ACTA2 protein] (PMID 31706003)
- montelukast inhibits the reaction [the compound results in increased expression of ACTA2 protein] (PMID 21381050)
- pachymic acid inhibits the reaction [the compound results in increased expression of ACTA2 protein] (PMID 37163307)
- protocatechualdehyde inhibits the reaction [the compound results in increased expression of ACTA2 protein] (PMID 25582705)
- protocatechualdehyde inhibits the reaction [the compound results in decreased expression of AGER protein] (PMID 25582705)
- angiotensin I (1-7) inhibits the reaction [the compound results in increased expression of AGTR1 protein] (PMID 20581171)
- pachymic acid inhibits the reaction [the compound results in increased expression of ATF4 protein] (PMID 37163307)
- allyl sulfide inhibits the reaction [the compound results in increased expression of BAX protein] (PMID 23656969)
- Methylprednisolone inhibits the reaction [the compound results in increased expression of BAX mRNA] (PMID 26093215)
- Phytochemicals inhibits the reaction [the compound results in increased expression of BAX mRNA] (PMID 26093215)
- allyl sulfide promotes the reaction [the compound results in increased expression of BCL2 protein] (PMID 23656969)
- [the compound co-treated with Bee Venoms] results in decreased expression of BCL2 mRNA (PMID 24822179)
- Phytochemicals inhibits the reaction [the compound results in decreased expression of BCL2 mRNA] (PMID 26093215)
- allyl sulfide inhibits the reaction [the compound results in increased expression of CASP3 protein] (PMID 23656969)
- [the compound co-treated with Bee Venoms] results in increased expression of CASP3 mRNA (PMID 24822179)
- the compound results in increased cleavage of and results in increased activity of CASP3 protein (PMID 15371238)
- Phytochemicals inhibits the reaction [the compound results in increased expression of CASP3 mRNA] (PMID 26093215)
- the compound results in increased cleavage of and results in increased activity of CASP9 protein (PMID 15371238)
- pachymic acid inhibits the reaction [the compound results in increased expression of CASP9 protein] (PMID 37163307)
- celastrol inhibits the reaction [the compound results in decreased activity of CAT protein] (PMID 26768587)
- pachymic acid inhibits the reaction [the compound results in decreased activity of CAT protein] (PMID 37163307)
- [the compound co-treated with Tobacco Smoke Pollution] results in increased expression of CCL2 protein (PMID 33516805)
- [the compound co-treated with Tobacco Smoke Pollution] affects the expression of CCL3 protein (PMID 33516805)
- 1-hydroxyalantolactone inhibits the reaction [the compound results in increased expression of COL1A1 protein] (PMID 34758440)
- Curcumin inhibits the reaction [the compound results in increased expression of COL1A1 mRNA] (PMID 17434272)
- Curcumin inhibits the reaction [the compound results in increased expression of COL1A1 protein] (PMID 17434272)
- Hydrocortisone inhibits the reaction [the compound results in increased expression of COL1A1 mRNA] (PMID 17434272)
- Hydrocortisone inhibits the reaction [the compound results in increased expression of COL1A1 protein] (PMID 17434272)
- Methylprednisolone inhibits the reaction [the compound results in increased expression of COL1A1 mRNA] (PMID 26093215)
- Phytochemicals inhibits the reaction [the compound results in increased expression of COL1A1 mRNA] (PMID 26093215)
- pachymic acid inhibits the reaction [the compound results in increased expression of COL1A2 protein] (PMID 37163307)
- [the compound co-treated with Tobacco Smoke Pollution] results in increased expression of CXCL10 protein (PMID 33516805)
- [the compound co-treated with Tobacco Smoke Pollution] results in increased expression of CXCL2 protein (PMID 33516805)
- Methylprednisolone inhibits the reaction [the compound results in increased expression of CXCL8 mRNA] (PMID 26093215)
- Phytochemicals inhibits the reaction [the compound results in increased expression of CXCL8 mRNA] (PMID 26093215)
- pachymic acid inhibits the reaction [the compound results in increased expression of DDIT3 protein] (PMID 37163307)
- Phytochemicals inhibits the reaction [the compound results in increased expression of EDN1 mRNA] (PMID 26093215)
- allyl sulfide inhibits the reaction [the compound results in increased expression of F2RL1 mRNA] (PMID 23656969)
- allyl sulfide inhibits the reaction [the compound results in increased expression of F2RL1 protein] (PMID 23656969)
- protocatechualdehyde inhibits the reaction [the compound results in increased expression of FGF2 protein] (PMID 25582705)
- pachymic acid inhibits the reaction [the compound results in increased expression of FN1 protein] (PMID 37163307)
- celastrol inhibits the reaction [the compound results in decreased activity of GSR protein] (PMID 26768587)
- Valsartan inhibits the reaction [the compound results in decreased expression of HGF mRNA] (PMID 16115399)
- Valsartan inhibits the reaction [the compound results in decreased expression of HGF protein] (PMID 16115399)
- protocatechualdehyde inhibits the reaction [the compound results in increased expression of HMGB1 protein] (PMID 25582705)
- celastrol inhibits the reaction [the compound results in decreased expression of HMOX1 protein] (PMID 26768587)
- Methylprednisolone inhibits the reaction [the compound results in increased expression of HMOX1 mRNA] (PMID 26093215)
- Phytochemicals inhibits the reaction [the compound results in increased expression of HMOX1 mRNA] (PMID 26093215)
- [the compound co-treated with Cisplatin co-treated with Etoposide] results in increased expression of HSP90AA1 protein (PMID 24478030)
- [the compound co-treated with Cisplatin co-treated with Etoposide] results in increased expression of HSP90B1 protein (PMID 24478030)
- pachymic acid inhibits the reaction [the compound results in increased expression of HSPA5 protein] (PMID 37163307)
- [the compound co-treated with Tobacco Smoke Pollution] results in increased expression of IFNG protein (PMID 33516805)
- Methylprednisolone inhibits the reaction [the compound results in increased expression of IL1B mRNA] (PMID 26093215)
- Phytochemicals inhibits the reaction [the compound results in increased expression of IL1B mRNA] (PMID 26093215)
- Resveratrol inhibits the reaction [the compound results in increased expression of IL1B protein] (PMID 17035056)
- [the compound co-treated with Tobacco Smoke Pollution] results in increased expression of IL2 protein (PMID 33516805)
- 1-hydroxyalantolactone inhibits the reaction [the compound results in increased secretion of IL6 protein] (PMID 34758440)
- allyl sulfide inhibits the reaction [the compound results in increased expression of IL6 protein] (PMID 23656969)
- Methylprednisolone inhibits the reaction [the compound results in increased expression of IL6 mRNA] (PMID 26093215)
- Phytochemicals inhibits the reaction [the compound results in increased expression of IL6 mRNA] (PMID 26093215)
- Resveratrol inhibits the reaction [the compound results in increased expression of IL6 protein] (PMID 17035056)
- celastrol inhibits the reaction [the compound results in decreased expression of KEAP1 protein] (PMID 26768587)
- allyl sulfide inhibits the reaction [the compound results in increased expression of MMP2 protein] (PMID 23656969)
- celastrol inhibits the reaction [the compound results in increased expression of MMP2 protein] (PMID 26768587)
- allyl sulfide inhibits the reaction [the compound results in increased expression of MMP9 protein] (PMID 23656969)
- celastrol inhibits the reaction [the compound results in increased expression of MMP9 protein] (PMID 26768587)
- Methylprednisolone inhibits the reaction [the compound results in increased expression of MPO protein] (PMID 26093215)
- Phytochemicals inhibits the reaction [the compound results in increased expression of MPO protein] (PMID 26093215)
- Resveratrol inhibits the reaction [the compound results in increased activity of MPO protein] (PMID 17035056)
- Methylprednisolone inhibits the reaction [the compound results in increased expression of MUC5AC mRNA] (PMID 26093215)
- Phytochemicals inhibits the reaction [the compound results in increased expression of MUC5AC mRNA] (PMID 26093215)
- Berberine promotes the reaction [the compound results in increased expression of NFE2L2 protein] (PMID 23523906)
- celastrol inhibits the reaction [the compound results in decreased expression of NFE2L2 protein] (PMID 26768587)
- Methylprednisolone inhibits the reaction [the compound results in decreased expression of NFE2L2 mRNA] (PMID 26093215)
- Phytochemicals inhibits the reaction [the compound results in decreased expression of NFE2L2 mRNA] (PMID 26093215)
- Methylprednisolone inhibits the reaction [the compound results in increased expression of NFKB1 mRNA] (PMID 26093215)
- Phytochemicals inhibits the reaction [the compound results in increased expression of NFKB1 mRNA] (PMID 26093215)
- Berberine inhibits the reaction [the compound results in increased expression of NOS2 protein] (PMID 23523906)
- Curcumin inhibits the reaction [the compound results in increased expression of NOS2 mRNA] (PMID 17434272)
- Curcumin inhibits the reaction [the compound results in increased expression of NOS2 protein] (PMID 17434272)
- Hydrocortisone inhibits the reaction [the compound results in increased expression of NOS2 mRNA] (PMID 17434272)
- Hydrocortisone inhibits the reaction [the compound results in increased expression of NOS2 protein] (PMID 17434272)
- Taurine inhibits the reaction [the compound results in increased expression of NOS2 protein] (PMID 19362168)
- celastrol inhibits the reaction [the compound results in decreased activity of NQO1 protein] (PMID 26768587)
- [the compound co-treated with Cisplatin co-treated with Etoposide] results in increased expression of PDIA3 protein (PMID 24478030)
- Berberine inhibits the reaction [the compound affects the localization of and results in increased expression of RELA protein] (PMID 23523906)
- the compound affects the localization of and results in increased expression of RELA protein (PMID 23523906)
- thymoquinone inhibits the reaction [the compound results in increased expression of RELA protein] (PMID 22982510)
- andrographolide inhibits the reaction [the compound results in increased expression of S100A4 protein] (PMID 31706003)
- allyl sulfide inhibits the reaction [the compound results in increased expression of SERPINH1 protein] (PMID 23656969)
- Phytochemicals inhibits the reaction [the compound results in increased expression of SMAD3 mRNA] (PMID 26093215)
- celastrol inhibits the reaction [the compound results in decreased activity of SOD2 protein] (PMID 26768587)
- 1-hydroxyalantolactone inhibits the reaction [the compound results in increased expression of TGFB1 protein] (PMID 34758440)
- andrographolide inhibits the reaction [the compound results in increased expression of TGFB1 protein] (PMID 31706003)
- angiotensin I (1-7) inhibits the reaction [the compound results in increased expression of TGFB1 mRNA] (PMID 20581171)
- Berberine inhibits the reaction [the compound results in increased expression of TGFB1 protein] (PMID 23523906)
- Curcumin inhibits the reaction [the compound results in increased expression of TGFB1 mRNA] (PMID 17434272)

Compound: Bleomycin (MeSH D001761)
